# STK17B
Organism: Homo sapiens
Modification: phosphorylation
Protein name: Serine/threonine-protein kinase 17B

Substrates and sites (the sources may list a subunit or partner of the modifying enzyme):
1. CAMKK2: Ser511 [HPRD, PhosphoSite, phosphoELM]
2. DAPK1: Ser308 [HPRD, PhosphoSite, phosphoELM]
3. STK17B: Ser10 [KEA, RLIMS-P; PMID 17182616, 24133495]; Ser12 [KEA, RLIMS-P; PMID 17182616, 24133495]; Ser328 [KEA; PMID 17182616]; Thr333 [KEA; PMID 17182616]; Ser348 [KEA; PMID 17182616]; Ser351 [KEA; PMID 17182616]
4. STX1A: Ser188 [HPRD, phosphoELM]